# African swine fever virus helicase
KEGG ortholog K26854

Functional classification:
* KEGG Orthology (KO) > Not Included in Pathway or Brite > Unclassified: genetic information processing > Viral proteins
